Pathway: triacylglycerol degradation
Organism: Sus scrofa (Pig)

Class: Glycerolipid metabolism

Member: Hormone-sensitive lipase, gene LIPE, UniProt Q68J42, EC 3.1.1.79, 3.1.1.23
  a diacylglycerol + H2O = a monoacylglycerol + a fatty acid + H(+) [RHEA:32731]
  a triacylglycerol + H2O = a diacylglycerol + a fatty acid + H(+) [RHEA:12044]
  a monoacylglycerol + H2O = glycerol + a fatty acid + H(+) [RHEA:15245]
  Hydrolyzes glycerol monoesters of long-chain fatty acids.
  1,2,3-tri-(9Z-octadecenoyl)-glycerol + H2O => 1,2-di-(9Z-octadecenoyl)-glycerol + (9Z)-octadecenoate + H(+) [RHEA:38379]
  2,3-di-(9Z)-octadecenoyl-sn-glycerol + H2O => 2-(9Z-octadecenoyl)-glycerol + (9Z)-octadecenoate + H(+) [RHEA:38383]
  cholesteryl (9Z-octadecenoate) + H2O => cholesterol + (9Z)-octadecenoate + H(+) [RHEA:33875]
  1,2,3-tri-(9Z-octadecenoyl)-glycerol + H2O => di-(9Z)-octadecenoylglycerol + (9Z)-octadecenoate + H(+) [RHEA:38575]
  all-trans-retinyl hexadecanoate + H2O => all-trans-retinol + hexadecanoate + H(+) [RHEA:13933]
  1,2-di-(9Z-octadecenoyl)-glycerol + H2O => (9Z-octadecenoyl)-glycerol + (9Z)-octadecenoate + H(+) [RHEA:38455]
  2-(5Z,8Z,11Z,14Z-eicosatetraenoyl)-glycerol + H2O => glycerol + (5Z,8Z,11Z,14Z)-eicosatetraenoate + H(+) [RHEA:26132]
  1-(9Z-octadecenoyl)-glycerol + H2O => glycerol + (9Z)-octadecenoate + H(+) [RHEA:38487]
  2-(9Z-octadecenoyl)-glycerol + H2O => glycerol + (9Z)-octadecenoate + H(+) [RHEA:38491]
  1-O-hexadecyl-2-acetyl-sn-glycerol + H2O => 1-O-hexadecyl-sn-glycerol + acetate + H(+) [RHEA:38563]
  1,2-di-(9Z-octadecenoyl)-sn-glycerol + H2O => (9Z-octadecenoyl)-glycerol + (9Z)-octadecenoate + H(+) [RHEA:39935]
  1,3-di-(9Z-octadecenoyl)-glycerol + H2O => 1-(9Z-octadecenoyl)-glycerol + (9Z)-octadecenoate + H(+) [RHEA:39939]
  1,2-di-(9Z-octadecenoyl)-glycerol + H2O => 2-(9Z-octadecenoyl)-glycerol + (9Z)-octadecenoate + H(+) [RHEA:38659]
  Location: Cell membrane. Membrane, caveola. Cytoplasm, cytosol. Lipid droplet
Member: Pancreatic lipase-related protein 2, gene PNLIPRP2, UniProt D7EZN2, EC 3.1.1.26, 3.1.1.3
  a triacylglycerol + H2O => a diacylglycerol + a fatty acid + H(+) [RHEA:12044] PMID:23770034
  a 1,2-diacyl-3-O-(beta-D-galactosyl)-sn-glycerol + 2 H2O => 3-beta-D-galactosyl-sn-glycerol + 2 a fatty acid + 2 H(+) [RHEA:13189]
  1,2,3-tri-(9Z-octadecenoyl)-glycerol + H2O => di-(9Z)-octadecenoylglycerol + (9Z)-octadecenoate + H(+) [RHEA:38575] PMID:23770034
  di-(9Z)-octadecenoylglycerol + H2O => (9Z-octadecenoyl)-glycerol + (9Z)-octadecenoate + H(+) [RHEA:47868]
  (9Z-octadecenoyl)-glycerol + H2O => glycerol + (9Z)-octadecenoate + H(+) [RHEA:39955]
  1-(9Z-octadecenoyl)-glycerol + H2O => glycerol + (9Z)-octadecenoate + H(+) [RHEA:38487]
  1,2,3-tripropanoylglycerol + H2O => dipropanoylglycerol + propanoate + H(+) [RHEA:48024]
  1,2,3-tributanoylglycerol + H2O => dibutanoylglycerol + butanoate + H(+) [RHEA:40475] PMID:23770034
  1,2,3-trioctanoylglycerol + H2O => dioctanoylglycerol + octanoate + H(+) [RHEA:47864] PMID:23770034
  1,2-didecanoylglycerol + H2O => decanoylglycerol + decanoate + H(+) [RHEA:48596]
  long chain 1,2-diacyl-3-O-beta-D-galactosyl-sn-glycerol + H2O => long chain acyl-3-O-beta-D-galactosyl-sn-glycerol + a fatty acid + H(+) [RHEA:48700]
  1,2-dioctanoyl-3-O-beta-D-galactosyl-sn-glycerol + H2O => octanoyl-3-(beta-D-galactosyl)-sn-glycerol + octanoate + H(+) [RHEA:48696]
  1,2-didodecanoyl-3-beta-D-galactosyl-sn-glycerol + H2O => dodecanoyl-3-beta-D-galactosyl-sn-glycerol + dodecanoate + H(+) [RHEA:48540]
  1-beta-D-galactosyl-2,3-didodecanoyl-sn-glycerol + H2O => 1-beta-D-galactosyl-dodecanoyl-sn-glycerol + dodecanoate + H(+) [RHEA:48536]
  a 1,2-diacyl-3-O-[alpha-D-galactosyl-(1->6)-beta-D-galactosyl]-sn-glycerol + H2O => acyl-3-O-[alpha-D-galactosyl-(1->6)-beta-D-galactosyl]-sn-glycerol + a fatty acid + H(+) [RHEA:48372]
  long chain 1,2-diacyl-3-O-[alpha-D-galactosyl-(1->6)-beta-D-galactosyl]-sn-glycerol + H2O => long chain acyl-3-O-[alpha-D-galactosyl-(1->6)-beta-D-galactosyl]-sn-glycerol + a fatty acid + H(+) [RHEA:48708]
  1,2-dioctanoyl-3-O-[alpha-D-galactosyl-(1->6)-beta-D-galactosyl]-sn-glycerol + H2O => octanoyl-3-O-[alpha-D-galactosyl-(1->6)-beta-D-galactosyl]-sn-glycerol + octanoate + H(+) [RHEA:48692]
  1,2-didodecanoyl-3-O-[alpha-D-galactosyl-(1->6)-beta-D-galactosyl]-sn-glycerol + H2O => dodecanoyl-3-O-[alpha-D-galactosyl-(1->6)-beta-D-galactosyl]-sn-glycerol + dodecanoate + H(+) [RHEA:48516]
  a 1,2-diacyl-sn-glycero-3-phosphocholine + H2O => a monoacyl-sn-glycero-3-phosphocholine + a fatty acid + H(+) [RHEA:44664] PMID:23770034
  Regulation: Up-regulated by CLPS in the presence of increasing concentrations of bile salts.
  Location: Secreted. Zymogen granule membrane; Peripheral membrane protein. Cell projection, neuron projection
  Function: Lipase that primarily hydrolyzes triglycerides and galactosylglycerides (PubMed:23770034). In neonates, may play a major role in pancreatic digestion of dietary fats such as milk fat globules enriched in long-chain triglycerides (PubMed:23770034). Hydrolyzes short-, medium- and long-chain fatty acyls in triglycerides without apparent positional specificity (PubMed:23770034). Can completely deacylate triacylglycerols (By similarity). When the liver matures and bile salt synthesis increases, likely functions mainly as a galactolipase and monoacylglycerol lipase (By similarity). Hydrolyzes monogalactosyldiglycerols (MGDG) and digalactosyldiacylglycerols (DGDG) present in a plant-based diet, releasing long-chain polyunsaturated fatty acids (By similarity). Hydrolyzes medium- and long-chain fatty acyls in galactolipids. May act together with LIPF to hydrolyze partially digested triglycerides (By similarity). Hydrolyzes long-chain monoglycerides with high efficiency (By similarity). In cytotoxic T cells, contributes to perforin-dependent cell lysis, but is unlikely to mediate direct cytotoxicity (By similarity). Also has low phospholipase activity (PubMed:23770034). In neurons, required for the localization of the phospholipid 1-oleoyl-2-palmitoyl-PC (OPPC) to neurite tips through acyl chain remodeling of membrane phospholipids (By similarity). The resulting OPPC-rich lipid membrane domain recruits the t-SNARE protein STX4 by selectively interacting with the STX4 transmembrane domain and this promotes surface expression of the dopamine transporter SLC6A3/DAT at neurite tips by facilitating fusion of SLC6A3-containing transport vesicles with the plasma membrane (By similarity).
  Evidence for the pathway: experimental (PMID:23770034)
